The Possible Glycosylase Crh2 (Crh2) Family (TC 9.B.464)
========================================================

Transporter Classification Database family. Class 9: Incompletely Characterized Transport Systems; subclass 9.B: Putative transport proteins.

The Possible Glycosylase Crh2 (Crh2) Family Crh2 is of 467 aas with 2 TMSs, one N-terminal and one C-terminal. As a consequence of hypoosmotic shock, yeast cells swell rapidly and increase the surface area by ∼20% in 20 seconds (Smith et al. 2024). Approximately, 35% of this surface increase is mediated by the ER-plasma membrane contact sites, specifically via the tricalbins (see TC# Family 9.B.454), which are required for the delivery of both lipids and the GPI-anchored protein Crh2 from the cortical ER to the plasma membrane. Therefore, it was proposed that a new function for the tricalbins involves mediating the fusion of the ER to the plasma membrane at contact sites. This proposed fusion is triggered by calcium influx via the stretch-gated channel Cch1 (TC# 1.A.1.11.10) and is supported by the anoctamin Ist2 (TC# 1.A.17.1.19).